A biochemical reaction

## Equation
1-Naphthalenesulfonic acid + Oxygen <=> Naphthalene-1,2-diol + Sulfite

## Compounds
Oxygen (C00007, O2)
Sulfite (C00094, H2SO3)
Naphthalene-1,2-diol (C03012, C10H8O2)
1-Naphthalenesulfonic acid (C16201, C10H8O3S)

## Substrate-product pairs
Naphthalene-1,2-diol / 1-Naphthalenesulfonic acid (RC01919)

## Pathways
Naphthalene degradation (map00626)

This reaction is naphthalene disulfonate 1,2-dioxygenase.
KEGG reaction R07698

## Enzymes
(EC 1.14.99.-)

## Comment
incomplete reaction (unidentified donor)
